SLC6A2 (solute carrier family 6 (neurotransmitter transporter, noradrenalin), member 2)
Signalling relations curated in SPIKE. Organism: Homo sapiens.

- Interacts with: NCK1 [PMID 17474147]; PIK3R1 [PMID 17474147]; GRB2 [PMID 17474147]; PICK1 (IP) [PMID 11343649]